Phytoene biosynthesis in Mycobacterium tuberculosis (strain CDC 1551 / Oshkosh)

Class: Carotenoid biosynthesis

Member: Phytoene synthase, gene crtB (MT3505), UniProt P9WHP2, EC 2.5.1.-
  Cofactors: ATP, Mn(2+), Mg(2+)
  Function: Involved in the biosynthesis of carotenoids. Catalyzes the condensation of two molecules of geranylgeranyl diphosphate (GGPP) to give prephytoene diphosphate (PPPP) and the subsequent rearrangement of the cyclopropylcarbinyl intermediate to yield phytoene (By similarity).
